Organism: Pseudomonas aeruginosa PAO1
Location: Cytoplasmic
General function: alginic acid biosynthetic process, positive regulation of transcription, DNA-templated, regulation of transcription, DNA-templated, negative regulation of single-species biofilm formation on inanimate substrate, positive regulation of proteolysis, positive regulation of secondary metabolite biosynthetic process, positive regulation of cell motility, phosphorelay signal transduction system
Specific function: transcription factor binding, ATP binding, transcription regulatory region DNA binding, DNA binding, sequence-specific DNA binding

Gene Ontology
Function: transcription factor binding; ATP binding; transcription regulatory region DNA binding; DNA binding; sequence-specific DNA binding
Process: alginic acid biosynthetic process; positive regulation of transcription, DNA-templated; regulation of transcription, DNA-templated; negative regulation of single-species biofilm formation on inanimate substrate; positive regulation of proteolysis; positive regulation of secondary metabolite biosynthetic process; positive regulation of cell motility; phosphorelay signal transduction system

Protein: two-component response regulator AlgB (algB, PA5483)